ThetaPeriodic.ode (SBML model, repository matthiaskoenig/sbmlutils)

XPP model
This model was converted from XPP ode format to SBML using sbmlutils-0.1.5a6.
# Theta neuron model 50e and 20i cells with all-to-all # connectivity and periodic input to both the e- and i-cells # # Parameters par I_e=0.4,I_i=0 par tauz=50,gz=.5 par sige=0.5,sigi=.01 par gie=3,gei=.4,gii=0.15,gee=2, par taue=1,taui=3 # # Periodic stimuli description with parameters E(t)=heav(t-t_on)*heav(stim+t_on-t) PO(t)=heav(d-t) P(t)=PO(mod(t,per)) z'=(-z+p(t))/tau I_x(t)=Ampx*z*E(t) I_y(t)=Ampy*z*E(t) par Ampx=70,Ampy=10,d=1,per=25,tau=20 par t_on=0,stim=1000 # # ODEs for e-cells(x), i-cells(y) and adaptation(z) x[0..49]'=1-cos(x[j])+(1+cos(x[j]))*(I_e+I_x(t)-gz*z[j]-gie*si+gee*se+sige*we[j]) z[0..49]'=sd(x[j])-z[j]/tauz y[0..19]'=1-cos(y[j])+(1+cos(y[j]))*(I_i+I_y(t)-gii*si+gei*se+sigi*wi[j]) # global 1 x[0..49]-pi {x[j]=-pi;out_put=1} global 1 y[0..19]-pi {y[j]=-pi;out_put=1} # Synapses se'=sum(0,49)of(sd(shift(x0,i')))/50-se/taue si'=sum(0,19)of(sd(shift(y0,i')))/20-si/taui # #Initial conditions x[0..49](0)=ran(1)*2*pi-pi y[0..19](0)=ran(1)*2*pi-pi wiener we[0..49] wiener wi[0..19] sd(x)=exp(-b*(1-cos(x-2.5)))*b par b=100 aux swgt=.8*se+.2*si aux per_input=I_x(t) @ dt=0.02,nOut=10 @ meth=euler,total=1400,trans=400,maxstor=1000000 @ yp=se,xlo=400,xhi=1400,ylo=0,yhi=.5 done
This file has been produced by sbmlutils.
Copyright © 2017 Matthias Koenig
Redistribution and use of any part of this model, with or without modification, are permitted provided that the following conditions are met:
Redistributions of this SBML file must retain the above copyright notice, this list of conditions and the following disclaimer.
Redistributions in a different form must reproduce the above copyright notice, this list of conditions and the following disclaimer in the documentation and/or other materials provided with the distribution.


Rules and equations
- d(z)/dt = (-z + p(t, per)) / tau
- d(se)/dt = 
- d(si)/dt = 
- swgt = 0.8 * se + 0.2 * si
- per_input = i_x(t, ampx, stim, t_on, z)
- t = time

Functions
- max(x, y) = {x if x > y; otherwise y}
- min(x, y) = {x if x < y; otherwise y}
- heav(x) = {0 if x < 0; 0.5 if x = 0; 1 if x > 0; otherwise 0}
- mod(x, y) = {x - y * ceiling(x / y) if x < 0 xor y < 0; otherwise x - y * floor(x / y)}
- e(t, stim, t_on) = heav(t - t_on) * heav(stim + t_on - t)
- po(t, d) = heav(d - t)
- p(t, per) = po(mod(t, per))
- i_x(t, ampx, stim, t_on, z) = ampx * z * e(t, t_on, stim)
- i_y(t, ampy, stim, t_on, z) = ampy * z * e(t, t_on, stim)
- sd(x, b) = exp((-b) * (1 - cos(x - 2.5))) * b

Parameters
i_e (i_e = 0.4) = 0.4; i_i (i_i = 0) = 0; tauz (tauz = 50) = 50; gz (gz = .5) = 0.5; sige (sige = 0.5) = 0.5; sigi (sigi = .01) = 0.01; gie (gie = 3) = 3; gei (gei = .4) = 0.4; gii (gii = 0.15) = 0.15; gee (gee = 2) = 2; taue (taue = 1) = 1; taui (taui = 3) = 3
ampx (ampx = 70) = 70; ampy (ampy = 10) = 10; d (d = 1) = 1; per (per = 25) = 25; tau (tau = 20) = 20; t_on (t_on = 0) = 0; stim (stim = 1000) = 1000; x[0..49] = 0; y[0..19] = 0;  = 0;  = 0; b (b = 100) = 100
x[0..49] = ran(1)*2*pi-pi = 0; y[0..19] = ran(1)*2*pi-pi = 0; z = 0;  = 0;  = 0;  = 0; se = 0; si = 0

Initial assignments
- None = ran(1) * 2 * pi - pi
- None = ran(1) * 2 * pi - pi

Events
- e0: when , set None = -pi, out_put = 1
- e1: when , set None = -pi, out_put = 1